Glycolysis in Caldivirga maquilingensis (strain ATCC 700844 / DSM 13496 / JCM 10307 / IC-167)

Class: Carbohydrate degradation

Sub-pathway: D-glyceraldehyde 3-phosphate from glycerone phosphate
Step 1 of 1: Triosephosphate isomerase, gene tpiA (Cmaq_0703), UniProt A8MCN3, EC 5.3.1.1
  D-glyceraldehyde 3-phosphate = dihydroxyacetone phosphate [RHEA:18585]
  Location: Cytoplasm
  Function: Involved in the gluconeogenesis. Catalyzes stereospecifically the conversion of dihydroxyacetone phosphate (DHAP) to D-glyceraldehyde-3-phosphate (G3P).
  Evidence for the pathway: by sequence model
